Interferon G signaling pathway
Mechanisms of Cancer Resistance to Immunotherapy. Rilan Bai, et al. Front Oncol. 2020;10:1290. PMC7425302, F2

Interferon γ signaling pathway. IFN-γ signaling pathway: IFN-γ → IFNγR1/2 → JAK1/2 → STAT1/2 → IRF1 → genes encoding MHC-I or PD-L1 promoter; activating mutations in tyrosine–protein phosphatase non-receptor type 2 (Ptpn2) negatively regulates JAK1 and STAT1 signaling; loss of function of PBAF complex unique genes (Pbrm1, Arid2, and Brd7) increased chromatin reachability to transcription regulator elements of IFN-γ-inducible genes within tumor cells and subsequently increased production of CXCL9/CXCL10 chemokines, leading to more efficient recruitment of Teffs to tumor tissue; loss of function of the RNA-editing enzyme ADAR1 in tumor cells could reduce A-to-I editing of IFN-inducible RNA species and elicit a sensing response of melanoma differentiation-associated protein 5 (MDA5) and PKR to dsRNA ligand, which leads to tumor inflammation and growth inhibition, respectively.

Text mining of the figure suggests these Homo sapiens genes: CXCL9, IFNG, CXCL10, IFNGR1, IFNGR2, JAK1, JAK2, PTPN2, STAT1, STAT2, IRF1, PBRM1, ARID2, BRD7
Text mining of the figure suggests these Mus musculus genes: Cxcl9, Ifng, Cxcl10, Ifngr1, Ifngr2, Jak1, Jak2, Ptpn2, Stat1, Stat2, Irf1, Pbrm1, Arid2, Brd7
